ALS2: innate immunity interactions
Curated in InnateDB. Organism: Homo sapiens.

- ALS2 interacts with CREB1 (physical association; ALS2 dna). chromatin immunoprecipitation assays, embryonic kidney cell line, PMID 15753290
- LYL1 interacts with ALS2 (physical association; ALS2 dna). chromatin immunoprecipitation array, lymphocyte, chronic myeloid leukemia cell line, PMID 18160048